D-alanine degradation in Escherichia coli (strain ATCC 8739 / DSM 1576 / NBRC 3972 / NCIMB 8545 / WDCM 00012 / Crooks)

Class: Amino-acid degradation

Sub-pathway: NH(3) and pyruvate from D-alanine
Step 1 of 1: D-amino acid dehydrogenase, gene dadA (EcolC_2436), UniProt B1IUA3, EC 1.4.99.-
  a D-alpha-amino acid + A + H2O = a 2-oxocarboxylate + AH2 + NH4(+) [RHEA:18125]
  Cofactors: FAD
  Function: Oxidative deamination of D-amino acids.
